Class I MHC:Antigen
Type: complex
Organism: Homo sapiens
Identifier: SIGNOR-C426
Members: peptide antigen, Class I MHC

Targets:
Class I MHC:Antigen (complex) up-regulates Cytotoxic_T-lymphocyte_activation (phenotype) (indirect). PMID 31810556
Class I MHC:Antigen (complex) up-regulates T_cell_activation (phenotype) (indirect). PMID 31810556
Class I MHC:Antigen (complex) up-regulates the activity of CD8A by binding. PMID 21954283
Class I MHC:Antigen (complex) up-regulates the activity of TCR (complex) by binding. PMID 31001252